Pathway figure: Schematic diagram summarising the inferred functions of cofilin 1 (CFL1) and fatty acid binding protein 5 (FABP5) that interact with a prokaryotically-expressed (non-glycosylated) recombinant form of the Toxocara canis mucin 1 protein (rTc-MUC-1)
Paper: The non-glycosylated protein of Toxocara canis MUC-1 interacts with proteins of murine macrophages. Rongqiong Zhou, et al. PLoS Negl Trop Dis. 2022 Sep;16(9):e0010734. PMC9477421, F5
Automatic matches of the figure's words to Homo sapiens gene names (unchecked): FABP5, ME1, UBC, LCP1, NEDD8, PFN1, CORO1A, RHOC, YWHAZ, HSP90AA1, ACTG1, CAP1

Caption: FABP5 and CFL1 physically interact with rTc-MUC-1, and are inferred to positively regulate cellular processes. FABP5 transports fatty acid ligands to activate peroxisome proliferator-activated receptors (PPAR), which then regulate the transcription of genes coding for malic enzyme 1 (ME1) and for ubiquitin C (UBC), participating in adipocytokine signalling pathway associated lipogenesis and ubiquitination, respectively. CFL interacts with actin gamma 1 (ACTG1), cyclase associated actin cytoskeleton regulatory protein 1 (CAP1), coronin actin binding protein 1A (CORO1A), heat shock protein 90 alpha family class A member 1 (HSP90AA1), lymphocyte cytosolic protein 1 (LCP1), ubiquitin-like modifier (NEDD8), PFN1, Ras homologue family member C (RHOC) and 14-3-3 protein zeta (YWHAZ), to positively regulate ME1-associated signal transduction in the adipocytokine signalling pathway.
